Binding and Uptake of Ligands by Scavenger Receptors

Organism: Homo sapiens
Source: Reactome R-HSA-2173782; GO: receptor-mediated endocytosis (GO:0006898)

Scavenger receptors bind free extracellular ligands as the initial step in clearance of the ligands from the body (reviewed in Ascenzi et al. 2005, Areschoug and Gordon 2009, Nielsen et al. 2010). Some scavenger receptors, such as the CD163-haptoglobin system, are specific for only one ligand. Others, such as the SCARA receptors (SR-A receptors) are less specific, binding several ligands which share a common property, such as polyanionic charges.
Brown and Goldstein originated the idea of receptors dedicated to scavenging aberrant molecules such as modified low density lipoprotein particles (Goldstein et al. 1979) and such receptors have been shown to participate in pathological processes such as atherosclerosis. Based on homology, scavenger receptors have been categorized into classes A-H (reviewed in Murphy et al. 2005).
References, PMID: 19659436, 16511968, 19388903, 15904923, 218198

Parent pathway: Vesicle-mediated transport
Contains the pathways:
- Scavenging by Class B Receptors
- Scavenging by Class F Receptors
- Scavenging by Class A Receptors
- Scavenging of heme from plasma
- Scavenging by Class H Receptors

Participating genes (sub-pathways included) (122): ALB, AMBP, APOA1, APOB, APOE, APOL1, CALR, CD163, CD36, CD5L, COL1A1, COL1A2, COL3A1, COL4A1, COL4A2, COLEC11, COLEC12, FTH1, FTL, HBA1, HBB, HMGB1, HP, HPR, HPX, HSP90AA1, HSP90B1, HSPH1, HYOU1, IGHA1, IGHA2, IGHV, IGHV1-2, IGHV1-46, IGHV1-69, IGHV2-5, IGHV2-70, IGHV3-11, IGHV3-13, IGHV3-23, IGHV3-30, IGHV3-33, IGHV3-48, IGHV3-53, IGHV3-7, IGHV3-9, IGHV4-34, IGHV4-39, IGHV4-59, IGHV7-81, IGKC, IGKV1-12, IGKV1-16, IGKV1-17, IGKV1-5, IGKV1D-12, IGKV1D-16, IGKV1D-33, IGKV1D-39, IGKV2-29, IGKV2-30, IGKV2D-28, IGKV2D-30, IGKV2D-40, IGKV3-11, IGKV3-15, IGKV3-20, IGKV3D-20, IGKV4-1, IGKV5-2, IGLC1, IGLC2, IGLC3, IGLC6, IGLC7, IGLV, IGLV1-36, IGLV1-40, IGLV1-44, IGLV1-47, IGLV1-51, IGLV10-54, IGLV11-55, IGLV2-11, IGLV2-14, IGLV2-18, IGLV2-23, IGLV2-33, IGLV2-8, IGLV3-1, IGLV3-12, IGLV3-16, IGLV3-19, IGLV3-21, IGLV3-22, IGLV3-25, IGLV3-27, IGLV4-3, IGLV4-60, IGLV4-69, IGLV5-37, IGLV5-45, IGLV6-57, IGLV7-43, IGLV7-46, IGLV8-61, JCHAIN, LRP1, MARCO, MASP1, MSR1, PRDX1, S100A9, SAA1, SCARA5, SCARB1, SCARF1, SCGB3A2, SPARC, SSC5D, STAB1, STAB2
Neisseria gonorrhoeae genes: porB